Exploiting natural antiviral immunity for the control of pandemics: Lessons from Covid-19
Exploiting natural antiviral immunity for the control of pandemics: Lessons from Covid-19. Eleonora Aricò, et al. Cytokine Growth Factor Rev. 2022 Feb;63:23-33. PMC8675148, F2

Role of the type I IFN system in SARS-COV-2 clearance and immunity (panel a) versus its role in dysregulated immune response leading to severe COVID-19 (panel b). a) Signaling pathway and innate immune response during the functional response to SARS-CoV-2 infection. b) Virus-induced signaling alterations leading to reduced CD8 +T cells priming by DC and exaggerated recruitment of monocytes, macrophages, and of CCR2 + neutrophils, resulting in the hyperproduction of proinflammatory cytokines and disease exacerbation.

Automatic matches of the figure's words to Homo sapiens gene names (unchecked): MYD88, MAVS, TBK1, IRF3, PDC, TYK2, IFNAR1, IFNAR2, IL6, IL1B, CCL2, CCL7, CCR2
Automatic matches of the figure's words to Mus musculus gene names (unchecked): Myd88, Mavs, Tbk1, Pdc, Tyk2, Ifnar1, Ifnar2, Ifna, Il6, Ccl2, Ccl7, Ccr2
